Cryab: innate immunity interactions
Curated in InnateDB. Organism: Mus musculus.

- Cryab interacts with Rela (physical association). anti bait coimmunoprecipitation, brain, PMID 26251254